poractant alfa
Homo sapiens, Comparative Toxicogenomics Database, MeSH C068291

Poractant alfa results in increased expression of protein:
- CCL11, IL5 (PMID 14644929)

Poractant alfa results in decreased expression of protein:
- IFNG (PMID 14644929)
